Pathway: D-alanine biosynthesis
Organism: Yersinia pestis bv. Antiqua (strain Angola)

Class: Amino-acid biosynthesis

Sub-pathway: D-alanine from L-alanine
Step 1 of 1: Alanine racemase, gene alr (YpAngola_A0754), UniProt A9QYT2, EC 5.1.1.1
  L-alanine = D-alanine [RHEA:20249]
  Cofactors: pyridoxal 5'-phosphate
  Evidence for the pathway: by sequence model
